Pathway figure: A proposed model showing the redirected carbon flux through the pentose phosphate pathway (PPP) in evolved strains of T
Paper: Uncoupling Fermentative Synthesis of Molecular Hydrogen from Biomass Formation in Thermotoga maritima. Raghuveer Singh, et al. Appl Environ Microbiol. 2018 Sep 1;84(17):e00998-18. PMC6102995, F4

Caption: A proposed model showing the redirected carbon flux through the pentose phosphate pathway (PPP) in evolved strains of T. maritima for additional H2 production. The PPP is responsible for generation of glycolytic intermediates and reductants. A combination of the PPP and glycolytic pathway can lead to production of up to 8 mol of H2/mol of Glc.
